MNXR182847: CTPReduct

Reaction: CTP + H(+) + Red-Thioredoxin = dCTP + Ox-Thioredoxin + H2O
Mass and charge balanced.

The same reaction in each source database:
- ModelSEED rxn39247 (CTPReduct; Ribonucleotide reductase (CTP)): H2O + dCTP + Ox-Thioredoxin = CTP + Red-Thioredoxin
